ADSS2: pathway-derived functional interactions
Reactome functional interaction network. Organism: Homo sapiens.

- ADSS2 is acted on by [catalysis] NFATC1, NFATC2, NFATC3, NFATC4.